One subsystem of iEcHS_1320, a genome-scale metabolic model of Escherichia coli HS: 1 reaction and 1 gene.

reaction | equation | compartment | EC | gene rule | PMID
Deoxyadenylate kinase | ATP + DAMP <-> ADP + DADP | cytosol | 2.7.4.11, 2.7.4.13, 2.7.4.3 | adk [EcHS_A0551] | -

Subsystem: purine metabolism